Transporter for cofactors

Organism: Bacillus subtilis 168
Source: SubtiWiki functional category

Parent categories: Cellular processes > Transporters > Transporters/ other

Genes and their functions:
- niaP (BSU_02950): uptake of niacin
   product: nicotinate transporter
   localization: cell membrane [PMID 18763711]
